Pathway: pentose phosphate pathway
Organism: Polynucleobacter asymbioticus (strain DSM 18221 / CIP 109841 / QLW-P1DMWA-1) (Polynucleobacter necessarius subsp. asymbioticus)

Class: Carbohydrate degradation

Sub-pathway: D-ribose 5-phosphate from D-ribulose 5-phosphate (non-oxidative stage)
Step 1 of 1: Ribose-5-phosphate isomerase A, gene rpiA (Pnuc_1264), UniProt A4SYB4, EC 5.3.1.6
  aldehydo-D-ribose 5-phosphate = D-ribulose 5-phosphate [RHEA:14657]
  Evidence for the pathway: by sequence model
